SynGO synapse annotation of Sarm1
Organism: Rattus norvegicus
Type: Gene Ontology causal activity model
Rationale: "Immunofluorescence staining also revealed a wide distribution of Sarm1 protein (Fig. 3, C and F) with a punctate pattern in soma and dendrites. Compared with PSD-95, a postsynaptic density marker, the Sarm1 puncta were smaller in size and widely distributed along dendrites (Fig. 3 F, left). However, some Sarm1 puncta colocalized with PSD-95 (Fig. 3 F, top right, arrowheads), whereas others were surrounded by or adjacent to PSD-95 (Fig. 3 F, top right, arrows). The correlation coefficient of PSD-95 and Sarm1 colocalization was 0.26. Although the colocalization coefficient was not high, shifting the image overlap by 1 or 1.66 μm significantly reduced the colocalization coefficient to 0.18 or 0.15, respectively (Fig. 3 F, bottom right; original vs. 1-μm shift, P = 0.0096; original vs. 1.66-μm shift, P = 0.0012). These analyses suggest that Sarm1 distributes along dendrites and that a fraction of Sarm1 is present at synapses." (text p. 773). In addition, the paper shows the presence of Sarm1 in lysed synaptosomal membranes of mouse brain (Fig. 3E), in which PSD-95 is highly enriched. The data do not allow final conclusions on whether Salm1 is presynaptic or postsynaptic or both. Actually, the enzyme is widely distributed in general in the cell.. Experimental description: "Hippocampal neurons from E18-19 rat embryos were cultured and transfected via the calcium phosphate method..." (p. 782)
Gene products: Sarm1

Annotated activities:
1. activity of Sarm1 [cell fractionation, cell-based assay, confocal microscopy, immunodetection assay: PMID 21555464]
   occurs in: extrinsic component of synaptic membrane (part of glutamatergic synapse (part of hippocampal formation)) [PMID 21555464]